MNXR112660: maleylacetate reductase

Reaction: 5-Methylmaleylacetate (MNXM10331) + chloride (MNXM735978) + NAD(+) (MNXM8) = NADH (MNXM10) + 2-Chloro-5-methylmaleylacetate (MNXM6697)
Mass and charge balanced.
Compounds:
- 5-Methylmaleylacetate (MNXM10331; chebi:81657), C7H8O5, charge 0, SMILES CC(C(=O)O)C(=O)/C=C\C(=O)O
- chloride (MNXM735978; chebi:17996), Cl, charge -1, SMILES [Cl-]
- NAD(+) (MNXM8; chebi:57540), C21H26N7O14P2, charge -1, SMILES NC(=O)C1=CC=C[N+]([C@@H]2O[C@H](COP(=O)([O-])OP(=O)([O-])OC[C@H]3O[C@@H](N4C=NC5=C4N=CN=C5N)[C@H](O)[C@@H]3O)[C@@H](O)[C@H]2O)=C1
- NADH (MNXM10; chebi:57945), C21H27N7O14P2, charge -2, SMILES NC(=O)C1=CN([C@@H]2O[C@H](COP(=O)([O-])OP(=O)([O-])OC[C@H]3O[C@@H](N4C=NC5=C4N=CN=C5N)[C@H](O)[C@@H]3O)[C@@H](O)[C@H]2O)C=CC1
- 2-Chloro-5-methylmaleylacetate (MNXM6697; chebi:81656), C7H7ClO5, charge 0, SMILES CC(C(=O)O)C(=O)/C=C(/Cl)C(=O)O
EC numbers: 1.3.1.32 (maleylacetate reductase)

The same reaction in each source database:
- KEGG R09223 (maleylacetate reductase): 2-Chloro-5-methylmaleylacetate + NADH + H+ <=> 5-Methylmaleylacetate + NAD+ + Hydrochloric acid
- ModelSEED rxn16085 (maleylacetate reductase; R09223): NADH + 2-Chloro-5-methylmaleylacetate = NAD + Cl- + 5-Methylmaleylacetate
